# Aspartate carbamoyltransferase (gene PYRB, UniProt Q6FZS5, HMDBP12587); also called Aspartate transcarbamylase, ATCase

Organism: Bartonella quintana str. Toulouse
EC: 2.1.3.2
Domains: OTCace (PF00185), OTCace_N (PF02729)

## Associated metabolites
Carbamoyl

## Pathways
Alanine, aspartate and glutamate metabolism (map00250); Biosynthesis of cofactors (map01240); Pyrimidine metabolism (map00240); UMP biosynthesis via de novo pathway

## Gene Ontology
Biological process: cellular amino acid metabolic process; 'de novo' pyrimidine nucleobase biosynthetic process; 'de novo' UMP biosynthetic process
Molecular function: amino acid binding; aspartate carbamoyltransferase activity

## References
PMID 15210978